Oligomers-Of-Galactosamines (cpd27720) in ModelSEED biochemistry

Synonyms: an oligomer of galactosamine

MetaCyc Oligomers-Of-Galactosamines

Formed in:
- H2O + Galactosaminoglycans <=> Oligomers-Of-Galactosamines (rxn17898, EC 3.2.1.109)
- H2O + Poly(D-galactosamine) <=> Oligomers-Of-Galactosamines (rxn48108, EC 3.2.1.109)